Relations of Homo sapiens CCDC186 in Comparative Toxicogenomics Database, through Pathway Commons

CCDC186 is affected by 5-fluorouracil [PMID 16510598]; CH-223191 [PMID 29704546]; FR900359 [PMID 37730182]; Resveratrol [PMID 23557933]; Vincristine [PMID 23649840]; aflatoxin B1 [PMID 27153756]; aflatoxin M1 [PMID 30928695]; all-trans-retinoic acid [PMID 21934132]; benzo[a]pyrene [PMID 27901495]; bortezomib [PMID 20977926]; copper(II) sulfate [PMID 19549813]; cyclosporin A [PMID 20106945, 25562108]; ethyl methanesulfonate [PMID 23649840]; formaldehyde [PMID 20655997, 23649840]; geldanamycin [PMID 26705709]; leflunomide [PMID 28988120]; methyl methanesulfonate [PMID 23649840]; methylparaben [PMID 31745603]; perfluorooctane-1-sulfonic acid [PMID 27153767]; testosterone [PMID 33359661]; thimerosal [PMID 27188386]; trichostatin A [PMID 26272509]; urethane [PMID 28818685]; vorinostat [PMID 27188386].